Organism: Actinobacillus pleuropneumoniae serotype 7 (strain AP76)

Sub-pathway: 1,4-dihydroxy-2-naphthoate from chorismate
Step 2 of 7: 2-succinyl-5-enolpyruvyl-6-hydroxy-3-cyclohexene-1-carboxylate synthase, gene menD (APP7_1835), UniProt B3GZ01, EC 2.2.1.9
  isochorismate + 2-oxoglutarate + H(+) = 5-enolpyruvoyl-6-hydroxy-2-succinyl-cyclohex-3-ene-1-carboxylate + CO2 [RHEA:25593]
  Cofactors: Mg(2+), Mn(2+), thiamine diphosphate
  Evidence for the pathway: by sequence model

Pathway: 1,4-dihydroxy-2-naphthoate biosynthesis (quinol/quinone metabolism) in Actinobacillus pleuropneumoniae serotype 7 (strain AP76).
